Blockade of the VEGF pathway with mAbs
The VEGF family in cancer and antibody-based strategies for their inhibition. Laura A Sullivan, et al. MAbs. 2010 Mar-Apr;2(2):165-175. PMC2840235, F1

Blockade of the VEGF pathway with mAbs. The specificity of the VEGF family ligands for the VEGF receptors and coreceptors are shown. The clinically-relevant mAbs targeting the anti-VEGF pathway discussed in this review are placed based on their blockade of VEGF ligand or receptor. The ligand-binding antibodies bevacizumab (bev), r84, and VEGF-Trap inhibit ligand binding to the indicated receptor. IMC-18F1 and IMC-1121B bind VEGFR1 and VEGFR2 respectively, and prevent ligand binding.

Automatic matches of the figure's words to Homo sapiens gene names (unchecked): VEGFA, VEGFB, VEGFC, PIGF
